MNXR163049: TRPDOX nuclear transport

Reaction: Oxidized tryparedoxin [side 1] = Oxidized tryparedoxin [side 2]
Mass and charge balanced. Transport between compartments.
Compounds:
- Oxidized tryparedoxin (MNXM1094321; biggM:trpdox)

The same reaction in each source database:
- BiGG TRPDOXtn (TRPDOX nuclear transport): Oxidized tryparedoxin X [nucleus] = Oxidized tryparedoxin X [cytosol]
